RPS15 (Homo sapiens): relations recorded in PhosphoSitePlus

RPS15 has its phosphorylation controlled by LRRK2 [PMID 21406692, 23312004, 24725412, 27251275].